LCE1A: pathway-derived functional interactions
Reactome functional interaction network. Organism: Homo sapiens.

LCE1A is acted on by [catalysis] CASP14.
LCE1A is functionally linked, without direction, to [same complex, shared input] CDSN, CSTA, EVPL, IVL, LORICRIN, PI3, PPL, RPTN, SPRR1A, SPRR1B, SPRR2A, SPRR2B, SPRR2D, SPRR2E, SPRR2F, SPRR2G, SPRR3, TCHH, TGM1.